Reaction: H(+) (MNXM1) + nicotinate (MNXM274) + NADPH (MNXM738702) = NADP(+) (MNXM5) + 3,6-dihydronicotinate (MNXM740435)
Mass and charge balanced.

The same reaction in each source database:
- MetaCyc: H+ + nicotinate + NADPH => 3,6-dihydronicotinate + NADP+
- ModelSEED: NADPH + 2 H+ + Niacin = NADP + 3,6-Dihydronicotinic acid

Names: nicotinate dehydrogenase; RXN-13057.c

Source identifiers: MetaCyc RXN-13057, ModelSEED rxn23348
MetaNetX MNXR117884
